Pathway: mycolic acid biosynthesis
Organism: Mycobacterium avium (strain 104)

Class: Lipid metabolism

Member: Mycobacterial beta-ketoacyl-[acyl-carrier-protein] synthase III, gene fabH (MAV_4612), UniProt A0QLF3, EC 2.3.1.301
  dodecanoyl-CoA + malonyl-[ACP] + H(+) => 3-oxotetradecanoyl-[ACP] + CO2 + CoA [RHEA:43640]
  Location: Cytoplasm
  Function: Catalyzes the condensation reaction of fatty acid synthesis by the addition to an acyl acceptor of two carbons from malonyl-ACP. Catalyzes the first condensation reaction which initiates fatty acid synthesis and may therefore play a role in governing the total rate of fatty acid production. Possesses both acetoacetyl-ACP synthase and acetyl transacylase activities. Its substrate specificity determines the biosynthesis of branched-chain and/or straight-chain of fatty acids.
  Evidence for the pathway: by sequence model
